Organism: Pseudomonas aeruginosa PAO1
Location: Cytoplasmic
General function: metabolic process
Specific function: catalytic activity, pyridoxal phosphate binding, protein binding, protein binding

Protein: probable pyridoxal-phosphate dependent enzyme NifS-like protein (PA3667)